Data on one enzyme class from the literature (BRENDA) (part 6 of 6)
Reaction: (Glcbeta(1-3))n + H2O = (Glcbeta(1-3))n-1 + alpha-D-glucopyranose

Crystal structure:
- hanging drop vapor diffusion method, using 1.8 M of Na/K phosphate, pH 6.8; Thermochaetoides thermophila [Papageorgiou 2017]
- modeling of structure and molecular dynamics simulation. A set of amino acids substitutions in the surface and loop regions confer increased flexibility to the enzyme, thereby facilitating its structure to cold adaptation. The catalytic activity and structural flexibility at cold environment are attained through a reduced amount of hydrogen bonds and salt bridges; Glaciozyma antarctica [Mohammadi 2018]
- molecular modeling of structure. Residue Glu173 is the acid/base, and Glu292 is the nucleophile; Cellulomonas fimi [Yang 2015]
- mutants F258I, E292Q, E292S /F229A and F144Y/F258Y, and mutant E292S/F229A complexed with laminaritriose; Candida albicans [Patrick 2010]
- purified recombinant mutant E282S alone or in complex with alpha-D-glucopyranosyl fluoride and 4-nitrophenyl-beta-D-glucopyranoside, or with 4-nitrophenyl-gentiobiose, X-ray diffraction structure determination and analysis at 1.59-1.96 A resolution; Candida albicans [Nakatani 2014]
- resolution 1.85 A; Candida albicans [Cutfield 1999]
- resolution 1.9 A; Candida albicans [Cutfield 1992]

Cloning:
- construction of a exgA disruptant and an exgA-overexpressing mutant. The exgA-overexpressing mutant shows higher mycelial growth rate and conidial efficiency than the exgA disruptant when beta-1,3-glucan is supplied as sole carbon source. No difference in phenotype is observed between them; Aspergillus oryzae [Tamano 2007]
- expressed in Escherichia coli Origami B(DE3) cells; Corallococcus sp. EGB [Zhou 2017]
- expressed in Pichia pastoris; Thermochaetoides thermophila [Papageorgiou 2017]
- expression in Escherichia coli; Rhizomucor miehei, Pythium insidiosum [Guo 2015, Keeratijarut 2015]
- expression in Pichia pastoris; Candida albicans, Arcopilus cupreus, Meyerozyma caribbica [Patrick 2010, Jiang 2017a, Lim 2016, Jiang 2017b]
- gene exg2, recombinant overexpression in Lentinula edodes strain SR-1; Lentinula edodes [Konno 2014]
- gene exgP, phylogenetic analysis, subcloning in Escherichia coli strain JM109, heterologous secretory expression in Aspergillus oryzae, the recombinant enzyme is secreted to the culture medium; Penicillium sp. KH10 [Ooi 2009]
- gene GLU1 , DNa and amino acid sequence determination and analysis, expression analysis; Pyrenophora tritici-repentis [Fu 2013]
- gene WsEXG1, cloned from from both the genomic DNA and cDNA, DNA and amino acid sequence determination and analysis, subcloning of a His6-tagged enzyme in Escherichia coli strain DH5alpha, functional overexpression in Yarrowia lipolytica strain Po1h; Cyberlindnera saturnus [Peng 2011]
- heterologous over-expression in Pichia pastoris; Phanerodontia chrysosporium [Kawai 2006]
- in Saccharomyces cervisiae; Candida albicans [Chambers 1993b, Cutfield 1999, Mackenzie 1997]

Purification:
- 109fold; Achlya bisexualis [Xin Du; Mullins 1999]
- 1333fold; Candida albicans [Chambers 1993a]
- 16.9fold; Cyberlindnera jadinii [Villa 1976]
- 2 mg pure protein per 10 liters culture; Candida albicans [Cutfield 1992]
- 22.5fold; Trichoderma harzianum [Lorito 1994]
- 224.4fold; Neurospora crassa [Hiura 1986]
- 23fold; Aspergillus phoenicis [Kasahara 1992]
- 3fold; Candida albicans [Chambers 1993b]
- 418.6fold; Schizosaccharomyces japonicus [Fleet 1975]
- 432.7fold; Candida albicans [Molina 1989]
- 4661fold; Saccharomyces cerevisiae [Sanchez 1982a]
- 53fold; Euglena gracilis [Barras 1969a]
- 58fold; Hordeum vulgare [Kotake 1997]
- 620fold; Porodisculus pendulus [Iwamuro 1985]
- 800-1500fold; Strongylocentrotus purpuratus [Talbot 1982]
- 8333fold; Kluyveromyces aestuarii [Lachance 1977]
- enzyme I 22fold, enzyme II 25fold, enzyme III 28fold; Acremonium persicinum [Pitson 1995]
- expressed in Escherichia coli; Saccharomyces cerevisiae [Suzuki 2001]
- isoenzyme I: 47fold, isoenzyme II: 128fold; Hordeum vulgare [Hrmova 1996]
- native enzyme 152fold by ammonium sulfate fractionation, ion exchange chromatography and gel filtration; Rhizoctonia solani [Vijayendra 2009]
- native enzyme 28fold by ammonium sulfate fractionation, and several steps of cation exchange chromatography; Aplysia kurodai [Kumagai 2010]
- Ni-NTA column chromatography; Corallococcus sp. EGB [Zhou 2017]
- partial purification; Zea mays [Huber 1981]
- recombinant enzyme; Phanerodontia chrysosporium [Kawai 2006]
- recombinant ExgP from Aspergillus oryzae culture supernatant by anion exchange and hydrophobic interaction chromatography, and gel filtration; Penicillium sp. KH10 [Ooi 2009]
- recombinant His6-tagged enzyme 2.1fold from Yarrowia lipolytica strain Po1h to homogeneity; Cyberlindnera saturnus [Peng 2011]
- soluble native enzyme 115fold from strain WC91-2 to homogeneity by ultrafiltration, gel filtration, and anion exchange chromatography; Cyberlindnera saturnus [Peng 2009]

Application:
- agriculture (Paenibacillus ehimensis IB-X-b could serve as a potential wide-range biocontrol agent against pathogenic fungi); Paenibacillus ehimensis [Aktuganov 2008]
- analysis (the small enzyme is an ideal computational model for its family of enzymes, GH5, and can be used to create several enzyme-substrate models starting from a crystallographic glucanase inhibitor structure); Candida albicans [Moura-Tamames 2009]
- food industry (Exg2 is active under typical wine-related conditions, such as low pH (3.54.0), high sugar concentrations (up to 20% w/v), high ethanol concentrations (1015% v/v), presence of sulfites (up to 2 mM) and various cations and may have multiple uses in wine making); Wickerhamomyces anomalus [Schwentke 2014]
- food industry (use of enzyme as antifungal agent against green and blue mold diseases, in citrus fruits. All tested isolates of Penicillium digitatum and Penicillium italicum are susceptible to panomycocin in vitro. Effective panomycocin concentrations for 50% growth inhibition for Penicillium digitatum and Penicillium italicum are 2 and 1 microg/ml, respectively. In tests on fruit, panomycocin at concentrations equal to the concentration required for complete inhibition in vitro protects lemon fruit from decay); Wickerhamomyces anomalus [Izgu 2011]
- medicine (enzyme Exo1 is a major intracellular immunoreactive protein that can trigger host immune responses during infection); Pythium insidiosum [Keeratijarut 2015]
- medicine (enzyme is the major immunodominant antigen of Pythium insidiosum, causative agent of pythiosis, a life-threatening infectious disease of humans and animals in tropical and subtropical areas); Pythium insidiosum [Krajaejun 2010]
- medicine (panomycocin is a natural antifungal agent against Candida infections. It is most active against Candida tropicalis, Candida pseudotropicalis and Candida glabrata with MIC90 values of 0.001 mg/ml. It displays significant activity against Candida albicans and Candida parapsilosis with MIC90 values of 0.004 and 0.002 mg/ml, respectively. For candida krisei the MIC90 value is 0.008 mg/ml); Wickerhamomyces anomalus [Izgue 2007a]
- medicine (panomycocin is active in vitro against fungal strains that cause superficial infections. Probable use as a topical antifungal agent); Wickerhamomyces anomalus [Izgue 2007b]

Enzyme: EC 3.2.1.58: glucan 1,3-beta-glucosidase.
Names used:
- the enzyme belongs to the glycosyl hydrolase family 5, GH5; Candida albicans [Moura-Tamames 2009]
- the enzyme probably belongs to glycosyl hydrolase family 55, GH55; Penicillium sp. KH10 [Ooi 2009]
- AkLam33; Aplysia kurodai [Kumagai 2010]
- ALAM; Abracris flavolineata [Genta 2007]
- beta-(1,3)(1,3)-glucanase; Corallococcus sp. EGB [Zhou 2017]
- beta-(1,3)-glucanase; Corallococcus sp. EGB [Zhou 2017]
- beta-1,3-exoglucanase; Aspergillus oryzae, Candida albicans [Tamano 2007, Moura-Tamames 2009]
- beta-1,3-glucanase; Paenibacillus ehimensis, Dichotomopilus indicus [Aktuganov 2008, Dubrovskaya 2018]
- BGL1; Coprinopsis cinerea [Zhou 2015a]
- Bglu3B; Rhizomucor miehei [Guo 2015]
- BGN3.2 (beta-1,3-glucanase BGN3.2 and beta-1,3-glucanase BGN3.4 are encoded by different genes); Acremonium blochii [Martin 2006]
- BGN3.4 (beta-1,3-glucanase BGN3.2 and beta-1,3-glucanase BGN3.4 are encoded by different genes); Acremonium blochii [Martin 2006]
- CC1G_06564; Coprinopsis cinerea [Zhou 2015a]
- CC1G_07313; Coprinopsis cinerea [Zhou 2015a]
- Celf_3321; Cellulomonas fimi [Yang 2015]
- ChinLam; Dichotomopilus indicus [Dubrovskaya 2018]
- Exg; Candida albicans, Coprinopsis cinerea [Moura-Tamames 2009, Patrick 2010, Nakatani 2014, Zhou 2015b]
- Exg1; Saccharomyces cerevisiae, Aspergillus oryzae, Komagataella pastoris [Suzuki 2001, Tamano 2007, Xu 2006]
- EXG2; Lentinula edodes, Wickerhamomyces anomalus [Konno 2014, Schwentke 2014]
- ExgA; Aspergillus oryzae [Tamano 2007]
- ExgP; Penicillium sp. KH10 [Ooi 2009]
- exo-1,3-beta-glucanase; Candida albicans, Pyrenophora tritici-repentis, Coprinopsis cinerea [Nakatani 2014, Fu 2013, Zhou 2015b]
- exo-beta-(1,3)-glucanase; Komagataella pastoris [Xu 2006]
- exo-beta-1,3-D-glucanase; Dichotomopilus indicus [Dubrovskaya 2018]
- exo-beta-1,3-glucanase; Wickerhamomyces anomalus, Thermochaetoides thermophila, Rhizoctonia solani, Trichoderma asperellum, Cyberlindnera saturnus, Penicillium sp. KH10, Lentinula edodes, Zea mays [Izgue 2007a, Friel 2007, Izgue 2007b, Li 2007, Vijayendra 2009, Marcello 2008, Peng 2009, Peng 2011, Ooi 2009, Konno 2014, Papageorgiou 2017, Galeana-Sanchez 2017]
- exo-beta-glucanase; Abracris flavolineata [Genta 2007]
- Exo1; Pythium insidiosum [Krajaejun 2010, Keeratijarut 2015]
- Glu1; Pyrenophora tritici-repentis [Fu 2013]
- Glu17A; Arcopilus cupreus [Jiang 2017a, Jiang 2017b]
- glucan (1-->3)-beta-glucosidase; Phanerodontia chrysosporium [Kawai 2004]
- Lam55; Thermochaetoides thermophila [Papageorgiou 2017]
- Lam55A; Phanerodontia chrysosporium [Kawai 2006]
- lamC; Corallococcus sp. EGB [Zhou 2017]
- lamC (the enzyme shows exo-beta-(1,3)/(1,6)-glucanase and displays and endo-beta-(1,4)-glucanase/xylanase activities); Corallococcus sp. EGB [Zhou 2017]
- laminarinase; Corallococcus sp. EGB [Zhou 2017]
- panomycocin; Wickerhamomyces anomalus [Izgue 2007a, Izgue 2007b, Izgu 2011]
- PiEXO; Phytophthora infestans [McLeod 2003]
- tag83; Trichoderma asperellum [Marcello 2008]
- Xog1; Candida albicans [Tsai 2011]

References:
[Barras 1969a] Barras, D.R.; Stone, B.A. II. Purification and properties of the beta-1,3-glucan exo-hydrolase (1969), Biochim. Biophys. Acta, 191, 342-353.
[Fleet 1975] Fleet, G.H.; Phaff, H.J. Glucanases in Schizosaccharomyces. Isolation and properties of an exo-beta-glucanase from the cell extracts and culture fluid of Schizosaccharomyces japonicus var. Versatilis (1975), Biochim. Biophys. Acta, 401, 318-332.
[Molina 1989] Molina, M.; Cenamor, R.; Sanchez, M.; Nobela, C. Purification and some properties of Candida albicans exo-1,3-beta-glucanase (1989), J. Gen. Microbiol., 135, 309-314.
[Hiura 1986] Hiura, N.; Kobayashi, M.; Nakajima, T.; Matsuda, K. Purification and some properties of two wall-associated (beta1,3)glucanases from Neurospora crassa cells (1986), Agric. Biol. Chem., 50, 2461-2467.
[Iwamuro 1985] Iwamuro, Y.; Aoki, M.; Mikami, Y. Purification and some properties of an exo-beta-1,3-glucanase from Porodisculus pendulus (1985), J. Ferment. Technol., 63, 405-409.
[Sanchez 1982a] Sanchez, A.; Villanueva, J.R.; Villa, T.G. Effect of tunicamycin on exo-1,3-beta-D-glucanase synthesis and secretion by cells and protoplasts of Saccharomyces cerevisiae (1982), J. Gen. Microbiol., 128, 3051-3060.
[Talbot 1982] Talbot, C.F.; Vacquier, V.D. The purification and characterization of an exo-beta (1,3)-glucanohydrolase from sea urchin eggs (1982), J. Biol. Chem., 257, 742-746.
[Huber 1981] Huber, D.J.; Nevins, D.J. Partial purification of endo- and exo-beta-D-glucanase enzymes from Zea mays L. seedlings and their involvement in cell-wall autohydrolysis (1981), Planta, 151, 206-214.
[Lachance 1977] Lachance, M.A.; Villa, T.G.; Phaff, H.J. Purification and partial characterization of an exo-beta-glucanase from the yeast Kluyveromyces aestaurii (1977), Can. J. Biochem., 55, 1001-1006.
[Villa 1976] Villa, T.G.; Notario, V.; Benitez, T.; Villanueva, J.R. Purification of an exo-1,3-beta-glucanase from Candida utilis (1976), Can. J. Biochem., 54, 927-934.
[Xin Du; Mullins 1999] Xin Du; Mullins, J.T. Glucan 1,3-beta-glucosidase activities of Achlya bisexualis: synthesis and properties (1999), Mycologia, 91, 353-358.
[Lorito 1994] Lorito, M.; hayes, C.K.; Di Pietro, A.; Woo, S.L.; Harman, G.E. Purification, characterization, and synergistic activity of a glucan 1,3-beta-glucosidase and an N-acetyl-beta-glucosaminidase from Trichoderma harzianum. (1994), Phytopathology, 84, 398-405.
[Cutfield 1992] Cutfield, S.; Brooke, G.; Sullivan, P.; Cutfield, J. Crystallization of the exo(1,3)-beta-glucanase from Candida albicans (1992), J. Mol. Biol., 225, 217-218.
[Chambers 1993a] Chambers, R.S.; Broughton, M.J.; Cannon, R.D.; Carne, A.; Emerson, G.W.; Sullivan, P.A. An exo-beta-(1,3)-glucanase of Candida albicans: purification of the enzyme and molecular cloning of the gene (1993), J. Gen. Microbiol., 139, 325-334.
[Chambers 1993b] Chambers, R.S.; Waldern, A.R.; Brooke, G.S.; Cutfield, J.F.; Sullivan, P.A. Identification of a putative active site residue in the exo-beta-(1,3)-glucanase of Candida albicans (1993), FEBS Lett., 327, 366-369.
[Cutfield 1999] Cutfield, S.M.; Davies, G.J.; Murshudov, G.; Anderson, B.F.; Moody, P.C.E.; Sullivan, P.A.; Cutfield, J.F. The structure of the exo-beta-(1,3)-glucanase from Candida albicans in native and bound forms: Relationship between a pocte an groove in family 5 glycosyl hydrolases (1999), J. Mol. Biol., 294, 771-783.
[Pitson 1995] Pitson, S.M.; Seviour, R.J.; McDougall, B.M.; Woodward, J.R.; Stone, B.A. Purification and characterization of three extracellular (1,3)-beta-D-glucan glucohydrolases from the filamentous fungus Acremonium persicinum (1995), Biochem. J., 308, 733-741.
[Kasahara 1992] Kasahara, S.; Nakajima, T.; Miyamoto, C.; Wada, K.; Furuichi, Y.; Ichishima, E. Characterization and mode of action of exo-1,3-beta-D-glucanase from Aspergillus saitoi (1992), J. Ferment. Bioeng., 74, 238-240.
[Hrmova 1996] Hrmova, M.; Harvey, A.J.; Wang, J.; Shirley, N.J.; Jones, G.P.; Stone, B.A.; Hoj, P.B.; Fincher, G.B. Barley beta-D-glucan exohydrolases with beta-D-glucosidase activity (1996), J. Biol. Chem., 271, 5277-5286.
[Mackenzie 1997] Mackenzie, L.F.; Brooke, G.S.; Cutfield, J.F.; Sullivan, P.A.; Withers, S.G. Identification of Glu-330 as the catalytic nucleophile of Candida albicans exo-beta-(1,3)-glucanase (1997), J. Biol. Chem., 272, 3161-3167.
[Kotake 1997] Kotake, T.; Nakagawa, N.; Takeda, K.; Sakurai, N. Purification an characterization of wall-bound exo-1,3-beta-D-glucanase from barley (Hordeum vulgare L.) seedlings (1997), Plant Cell Physiol., 38, 194-200.
[Suzuki 2001] Suzuki, K.; Yabe, T.; Maruyama, Y.; Abe, K.; Nakajima, T. Characterization of recombinant yeast exo-beta-1,3-glucanase (Exg 1p) expressed in Escherichia coli cells (2001), Biosci. Biotechnol. Biochem., 65, 1310-1314.
[McLeod 2003] McLeod, A.; Smart, C.D.; Fry, W.E. Characterization of 1,3-beta-glucanase and 1,3;1,4-beta-glucanase genes from Phytophthora infestans (2003), Fungal Genet. Biol., 38, 250-263.
[Kawai 2004] Kawai, R.; Igarashi, K.; Kitaoka, M.; Ishii, T.; Samejima, M. Kinetics of substrate transglycosylation by glycoside hydrolase family 3 glucan (1-->3)-beta-glucosidase from the white-rot fungus Phanerochaete chrysosporium (2004), Carbohydr. Res., 339, 2851-2857.
[Martin 2006] Martin, K.L.; McDougall, B.M.; Unkles, S.E.; Seviour, R.J. The three beta-1,3-glucanases from Acremonium blochii strain C59 appear to be encoded by separate genes (2006), Mycol. Res., 110, 66-74.
[Genta 2007] Genta, F.A.; Dumont, A.F.; Marana, S.R.; Terra, W.R.; Ferreira, C. The interplay of processivity, substrate inhibition and a secondary substrate binding site of an insect exo-beta-1,3-glucanase (2007), Biochim. Biophys. Acta, 1774, 1079-1091.
[Tamano 2007] Tamano, K.; Satoh, Y.; Ishii, T.; Terabayashi, Y.; Ohtaki, S.; Sano, M.; Takahashi, T.; Koyama, Y.; Mizutani, O.; Abe, K.; Machida, M. The beta-1,3-exoglucanase gene exgA (exg1) of Aspergillus oryzae is required to catabolize extracellular glucan, and is induced in growth on a solid surface (2007), Biosci. Biotechnol. Biochem., 71, 926-934.
[Kawai 2006] Kawai, R.; Igarashi, K.; Samejima, M. Gene cloning and heterologous expression of glycoside hydrolase family 55 beta-1,3-glucanase from the basidiomycete Phanerochaete chrysosporium (2006), Biotechnol. Lett., 28, 365-371.
[Izgue 2007a] Izgue, F.; Altinbay, D.; Tuereli, A.E. In vitro susceptibilities of Candida spp. to Panomycocin, a novel exo-beta-1,3-glucanase isolated from Pichia anomala NCYC 434 (2007), Microbiol. Immunol., 51, 797-803.
[Friel 2007] Friel, D.; Pessoa, N.M.; Vandenbol, M.; Jijakli, M.H. Separate and combined disruptions of two exo-beta-1,3-glucanase genes decrease the efficiency of Pichia anomala (strain K) biocontrol against Botrytis cinerea on apple (2007), Mol. Plant Microbe Interact., 20, 371-379.
[Izgue 2007b] Izgue, F.; Altinbay, D.; Tuereli, A.E. In vitro activity of panomycocin, a novel exo-beta-1,3-glucanase isolated from Pichia anomala NCYC 434, against dermatophytes (2007), Mycoses, 50, 31-34.
[Xu 2006] Xu, Z.; Shih, M.C.; Poulton, J.E. An extracellular Xu, Z.; Shih, M.C.; Poulton, J.E.: An extracellular exo-beta-(1,3)-glucanase from Pichia pastoris: purification, characterization, molecular cloning, and functional expression (2006), Protein Expr. Purif., 47, 118-127.
[Li 2007] Li, H.; Chen, J.; Li, A.; Li, D. Purification and partial characterization of beta-1,3-glucanase from Chaetomium thermophilum (2007), World J. Microbiol. Biotechnol., 23, 1297-1303.
[Aktuganov 2008] Aktuganov, G.; Melentjev, A.; Galimzianova, N.; Khalikova, E.; Korpela, T.; Susi, P. Wide-range antifungal antagonism of Paenibacillus ehimensis IB-X-b and its dependence on chitinase and beta-1,3-glucanase production (2008), Can. J. Microbiol., 54, 577-587.
[Vijayendra 2009] Vijayendra, S.V.; Kashiwagi, Y. Characterization of a new acid stable exo-beta-1,3-glucanase of Rhizoctonia solani and its action on microbial polysaccharides (2009), Int. J. Biol. Macromol., 44, 92-97.
[Marcello 2008] Marcello, C.M.; Steindorff, A.S.; da Silva, S.P.; Silva, R.D.; Mendes Bataus, L.A.; Ulhoa, C.J. Expression analysis of the exo-beta-1,3-glucanase from the mycoparasitic fungus Trichoderma asperellum (2008), Microbiol. Res., 165, 75-81.
[Peng 2009] Peng, Y.; Chi, Z.M.; Wang, X.H.; Li, J. Purification and molecular characterization of exo-beta-1,3-glucanases from the marine yeast Williopsis saturnus WC91-2 (2009), Appl. Microbiol. Biotechnol., 85, 85-94.
[Kumagai 2010] Kumagai, Y.; Ojima, T. Isolation and characterization of two types of beta-1,3-glucanases from the common sea hare Aplysia kurodai (2010), Comp. Biochem. Physiol. B, 155, 138-144.
[Moura-Tamames 2009] Moura-Tamames, S.A.; Ramos, M.J.; Fernandes, P.A. Modelling beta-1,3-exoglucanase-saccharide interactions: structure of the enzyme-substrate complex and enzyme binding to the cell wall (2009), J. Mol. Graph. Model., 27, 908-920.
[Peng 2011] Peng, Y.; Liu, G.L.; Yu, X.J.; Wang, X.H.; Jing, L.; Chi, Z.M. Cloning of exo-beta-1,3-glucanase gene from a marine yeast Williopsis saturnus and its overexpression in Yarrowia lipolytica (2011), Mar. Biotechnol., 13, 193-204.
[Ooi 2009] Ooi, T.; Sato, H.; Matsumoto, K.; Taguchi, S. A unique post-translational processing of an exo-beta-1,3-glucanase of Penicillium sp. KH10 expressed in Aspergillus oryzae (2009), Protein Expr. Purif., 67, 126-131.
[Izgu 2011] Izgu, D.A.; Kepekci, R.A.; Izgu, F. Inhibition of Penicillium digitatum and Penicillium italicum in vitro and in planta with panomycocin, a novel exo-beta-1,3-glucanase isolated from Pichia anomala NCYC 434 (2011), Antonie van Leeuwenhoek, 99, 85-91.
[Krajaejun 2010] Krajaejun, T.; Keeratijarut, A.; Sriwanichrak, K.; Lowhnoo, T.; Rujirawat, T.; Petchthong, T.; Yingyong, W.; Kalambaheti, T.; Smittipat, N.; Juthayothin, T.; Sullivan, T.D. The 74-kilodalton immunodominant antigen of the pathogenic oomycete Pythium insidiosum is a putative exo-1,3-beta-glucanase (2010), Clin. Vaccine Immunol., 17, 1203-1210.
[Patrick 2010] Patrick, W.M.; Nakatani, Y.; Cutfield, S.M.; Sharpe, M.L.; Ramsay, R.J.; Cutfield, J.F. Carbohydrate binding sites in Candida albicans exo-beta-1,3-glucanase and the role of the Phe-Phe clamp at the active site entrance (2010), FEBS J., 277, 4549-4561.
[Tsai 2011] Tsai, P.W.; Yang, C.Y.; Chang, H.T.; Lan, C.Y. Characterizing the role of cell-wall beta-1,3-exoglucanase Xog1p in Candida albicans adhesion by the human antimicrobial peptide LL-37 (2011), PLoS ONE, 6, e21394.
[Nakatani 2014] Nakatani, Y.; Larsen, D.S.; Cutfield, S.M.; Cutfield, J.F. Major change in regiospecificity for the exo-1,3-beta-glucanase from Candida albicans following its conversion to a glycosynthase (2014), Biochemistry, 53, 3318-3326.
[Fu 2013] Fu, H.; Feng, J.; Aboukhaddour, R.; Cao, T.; Hwang, S.F.; Strelkov, S.E. An exo-1,3-beta-glucanase GLU1 contributes to the virulence of the wheat tan spot pathogen Pyrenophora tritici-repentis (2013), Fungal Biol., 117, 673-681.
[Konno 2014] Konno, N.; Nakade, K.; Nishitani, Y.; Mizuno, M.; Sakamoto, Y. Lentinan degradation in the Lentinula edodes fruiting body during postharvest preservation is reduced by downregulation of the exo-beta-1,3-glucanase EXG2 (2014), J. Agric. Food Chem., 62, 8153-8157.
[Jiang 2017a] Jiang, C.; Song, J.; Cong, H.; Zhang, J.; Yang, Q. Expression and characterization of a novel antifungal exo-beta-1,3-glucanase from Chaetomium cupreum (2017), Appl. Biochem. Biotechnol., 182, 261-275.
[Guo 2015] Guo, Y.; Yan, Q.; Yang, Y.; Yang, S.; Liu, Y.; Jiang, Z. Expression and characterization of a novel beta-glucosidase, with transglycosylation and exo-beta-1,3-glucanase activities, from Rhizomucor miehei (2015), Food Chem., 175, 431-438.
[Mohammadi 2018] Mohammadi, S.; Parvizpour, S.; Razmara, J.; Abu Bakar, F.D.; Illias, R.M.; Mahadi, N.M.; Murad, A.M. Structure prediction of a novel exo-beta-1,3-glucanase: insights into the cold adaptation of psychrophilic yeast Glaciozyma antarctica PI12 (2018), Interdiscip. Sci., 10, 157-168.
[Yang 2015] Yang, Y.; Zhang, L.; Guo, M.; Sun, J.; Matsukawa, S.; Xie, J.; Wei, D. Novel alpha-L-arabinofuranosidase from Cellulomonas fimi ATCC 484 and its substrate-specificity analysis with the aid of computer (2015), J. Agric. Food Chem., 63, 3725-3733.
[Lim 2016] Lim, Y.; Kim, B.; Kim, S.; So, J.; Kim, W. Molecular cloning and functional expression of extracellular exo-beta-(1,3)-glucanase from Candida fermentati SI (2016), Microbiol. Biotechnol. Lett., 44, 317-323.
[Zhou 2015a] Zhou, Y.; Zhang, W.; Liu, Z.; Wang, J.; Yuan, S. Purification, characterization and synergism in autolysis of a group of 1,3-beta-glucan hydrolases from the pilei of Coprinopsis cinerea fruiting bodies (2015), Microbiology, 161, 1978-1989.
[Keeratijarut 2015] Keeratijarut, A.; Lohnoo, T.; Rujirawat, T.; Yingyong, W.; Kalambaheti, T.; Miller, S.; Phuntumart, V.; Krajaejun, T. The immunoreactive exo-1,3-beta-glucanase from the pathogenic oomycete Pythium insidiosum is temperature regulated and exhibits glycoside hydrolase activity (2015), PLoS ONE, 10, e0135239.
[Schwentke 2014] Schwentke, J.; Sabel, A.; Petri, A.; Koenig, H.; Claus, H. The yeast Wickerhamomyces anomalus AS1 secretes a multifunctional exo-beta-1,3-glucanase with implications for winemaking (2014), Yeast, 31, 349-359.
[Jiang 2017b] Jiang, C.; Song, J.; Cong, H.; Zhang, J.; Yang, Q. Expression and characterization of a novel antifungal Exo-beta-1,3-glucanase from Chaetomium cupreum (2017), Appl. Biochem. Biotechnol., 182, 261-275 .
[Zhou 2017] Zhou, J.; Li, Z.; Wu, J.; Li, L.; Li, D.; Ye, X.; Luo, X.; Huang, Y.; Cui, Z.; Cao, H. Functional Analysis of a novel beta-(1,3)-glucanase from Corallococcus sp. strain EGB containing a fascin-like module (2017), Appl. Environ. Microbiol., 83, e01016-17 .
[Papageorgiou 2017] Papageorgiou, A.C.; Chen, J.; Li, D. Crystal structure and biological implications of a glycoside hydrolase family 55 beta-1,3-glucanase from Chaetomium thermophilum (2017), Biochim. Biophys. Acta, 1865, 1030-1038 .
[Galeana-Sanchez 2017] Galeana-Sanchez, E.; Sanchez-Rangel, D.; de la Torre-Hernandez, M.; Najera-Martinez, M.; Ramos-Villegas, P.; Plasencia, J. Fumonisin B1 produced in planta by Fusarium verticillioides is associated with inhibition of maize beta-1,3-glucanase activity and increased aggressiveness (2017), Physiol. Mol. Plant Pathol., 100, 75-83 .
[Zhou 2015b] Zhou, Y.; Zhang, W.; Liu, Z.; Wang, J.; Yuan, S. Purification, characterization and synergism in autolysis of a group of 1,3-beta-glucan hydrolases from the pilei of Coprinopsis cinerea fruiting bodies (2015), Microbiology, 161, 1978-1989 .
[Dubrovskaya 2018] Dubrovskaya, Y.; Shubina, L.; Makarieva, T.; Bakunina, I. The effect of pentacyclic guanidine alkaloids from the marine sponge Monanchora pulchra Lambe, 1894 on the activity of natural beta-1,3-D-glucanase from the marine fungus Chaetomium indicum Corda, 1840 and the marine bivalve mollusk Spisula sachalinensis, S (2018), Russ. J. Mar. Biol., 44, 127-134 .